probable transcriptional regulator (PA3699)

Organism: Pseudomonas aeruginosa PAO1
Location: Cytoplasmic
Specific function: DNA binding